REDIC1
Organism: Homo sapiens
Identifier: Q86WS4
Protein name: Regulator of DNA class I crossover intermediates 1

Regulation collected from pathway and interaction resources:
E2F4 (Transcription factor E2F4) regulates transcription of REDIC1 [HTRIdb; PMID 17531812]
FOXP3 (Forkhead box protein P3) regulates transcription of REDIC1 [HTRIdb; PMID 20554955]

Intercellular roles and location: intracellular, transmembrane, transmembrane predicted